EVX1 (even-skipped homeobox 1)
Homo sapiens, CollecTRI2

Regulator class: DNA-binding transcription factor
Content: signed links from curated resources and from text mining of abstracts (ExTRI2); counts in brackets are statements of an increase or a decrease

Activated targets (1):
- TNC (tenascin C): GEREDB; PMID 1372434

Repressed targets (2):
- GSC (goosecoid homeobox): ExTRI2, TRRUST, SIGNOR (0 up, 8 down); PMID 22178155
- EN1 (engrailed homeobox 1): ExTRI2; PMID 11239430

Targets with no sign in the literature, given a positive sign by the database's default rules (1):
- HOXA13 (homeobox A13): ExTRI2; PMID 1684419
